Reaction catalysed:
- [(1->4)-alpha-D-glucosyl](n) + n ATP + n H2O = [(1->4)-6-phospho-alpha-D-glucosyl](n) + n AMP + n phosphate + 2n H(+)
Rhea reactions: [(1->4)-alpha-D-glucosyl](n) + n ATP + n H2O = [(1->4)-6-phospho-alpha-D-glucosyl](n) + n AMP + n phosphate + 2n H(+) (RHEA:11668)
Cofactors recorded on its proteins: Mg(2+) (4)

Swiss-Prot proteins (4 in 3 organisms):
- Arabidopsis thaliana (Mouse-ear cress): GWD1 (Q9SAC6), GWD2 (Q9STV0)
- Citrus reticulata (Tangerine): R1 (Q8LPT9)
- Solanum tuberosum (Potato): R1 (Q9AWA5)

This is EC 2.7.9.4, alpha-glucan, water dikinase.
Other names: alpha-glucan,water dikinase; starch-related R1 protein
Class: Transferases (EC 2.-.-.-) > Transferring phosphorus-containing groups (EC 2.7.-.-) > Phosphotransferases with paired acceptors (EC 2.7.9.-)
Comments:
- ATP appears to be the only phosphate donor.
- No activity could be detected using GTP, UTP, phosphoenolpyruvate or diphosphate.
- The protein phosphorylates glucans exclusively at O-6 of glucosyl residues.
- The protein phosphorylates itself with the beta-phosphate of ATP, which is then transferred to the glucan.
